cinnabar
Homo sapiens, Comparative Toxicogenomics Database, MeSH C034211

Cinnabar results in decreased expression of mRNA:
- SLC15A1 (PMID 31838184)

Cinnabar results in decreased expression of protein:
- SLC15A1 (PMID 31838184)

Interactions in context:
- SLC15A1 protein affects the transport of cinnabar (PMID 31838184)
